RHEA:77923: sym-homospermidine + O2 = N-(4-aminobutylpyrrolinium) ion + H2O2 + NH4(+)

Left side:
- sym-homospermidine [sym-homospermidinium(3+)]: CHEBI:57811; formula C8H24N3, charge 3; SMILES [NH3+]CCCC[NH2+]CCCC[NH3+]
- O2 [dioxygen]: CHEBI:15379; formula O2, charge 0; SMILES O=O
Right side:
- N-(4-aminobutylpyrrolinium) ion [N-(4-ammoniobutylpyrrolinium) ion(2+)]: CHEBI:228188; formula C8H18N2, charge 2; SMILES [NH3+]CCCC[N+]1=CCCC1
- H2O2 [hydrogen peroxide]: CHEBI:16240; formula H2O2, charge 0; SMILES OO
- NH4(+) [ammonium]: CHEBI:28938; formula H4N, charge 1; SMILES [NH4+]
Reaction SMILES (left to right): [NH3+]CCCC[NH2+]CCCC[NH3+].O=O>>[NH3+]CCCC[N+]1=CCCC1.[H]OO[H].[H][N+]([H])([H])[H]
Status: approved, chemically balanced.
Cross-references: MetaCyc RXN-23691; KEGG R13138
Comment: RHEA:77923 part of RHEA:77907

Enzymes curated in Swiss-Prot (1 proteins, 1 organisms):
- Heliotropium indicum (Indian heliotrope): HSO, Homospermidine oxidase (A0A8T9EMC0; physiological direction left-to-right; experimental; PMID:35212762)

Literature: PMID:35212762
